Regulated entity: UBA52
Type: protein
Organism: Homo sapiens
Identifier: P62987
Protein name: Ubiquitin-ribosomal protein eL40 fusion protein

Curated causal relations that act on it:
UCHL3 (Ubiquitin carboxyl-terminal hydrolase isozyme L3) up-regulates the quantity of UBA52 by cleavage.
  Evidence (PMID 26235645; Homo sapiens, HeLa cell): Here we provide data suggesting that two of the four mammalian ubiquitin precursors, UBA52 and UBA80, are processed mostly post-translationally whereas the other two, UBB and UBC, probably undergo a combination of co- and post-translational processing. Using an unbiased biochemical approach we found that UCHL3, USP9X, USP7, USP5 and Otulin/Gumby/FAM105b are by far the most active DUBs acting on these precursors.

USP7 (Ubiquitin C-terminal hydrolase 7) up-regulates the quantity of UBA52 by cleavage.
  Evidence (PMID 26235645; Homo sapiens, HeLa cell): Here we provide data suggesting that two of the four mammalian ubiquitin precursors, UBA52 and UBA80, are processed mostly post-translationally whereas the other two, UBB and UBC, probably undergo a combination of co- and post-translational processing. Using an unbiased biochemical approach we found that UCHL3, USP9X, USP7, USP5 and Otulin/Gumby/FAM105b are by far the most active DUBs acting on these precursors.

USP9X (Ubiquitin carboxyl-terminal hydrolase 9X) up-regulates the quantity of UBA52 by cleavage.
  Evidence (PMID 26235645; Homo sapiens, HeLa cell): Here we provide data suggesting that two of the four mammalian ubiquitin precursors, UBA52 and UBA80, are processed mostly post-translationally whereas the other two, UBB and UBC, probably undergo a combination of co- and post-translational processing. Using an unbiased biochemical approach we found that UCHL3, USP9X, USP7, USP5 and Otulin/Gumby/FAM105b are by far the most active DUBs acting on these precursors.

PINK1 (Serine/threonine-protein kinase PINK1, mitochondrial) up-regulates UBA52 by phosphorylation at Ser65 (DYNIQKEsTLHLVLR).
  Evidence (PMID 24784582; Mus musculus, MEF cell): Here we report that ubiquitin is the genuine substrate of PINK1. PINK1 phosphorylated ubiquitin at Ser 65 both in vitro and in cells, and a Ser 65 phosphopeptide derived from endogenous ubiquitin was only detected in cells in the presence of PINK1 and following a decrease in mitochondrial membrane potential.

SIX4 (Homeobox protein SIX4) increases the expression of UBA52 by transcriptional regulation (indirect).
  Evidence (PMID 9826681; Homo sapiens, muscle): We have demonstrated by studies of transgenic mice the importance of the mef3 motif present in the myogeninpromoter for its activation and have characterized the mef3 binding activity as consisting of two skeletal-muscle specific members of the six family, six1 and six4.

SEC23B (Protein transport protein Sec23B) acts, with unknown effect, on UBA52 by binding.
  Evidence (PMID 30605680): We validate the genotype-specific differential SEC23B–UBA52 (ribosomal protein RPL40) interaction.